Pathway figure: Frequency sensitive mechanism in low-intensity ultrasound enhanced bioeffects
Paper: Frequency sensitive mechanism in low-intensity ultrasound enhanced bioeffects. April D. Miller, et al. PLoS One. 2017;12(8):e0181717. PMC5538718, F2
Automatic matches of the figure's words to Homo sapiens gene names (unchecked): MAP2K2, FOS, ELK1, MAP2K1, SRF, MAPK1, MAPK3

Caption: Ultrasound leads to the phosphorylation/activation of an unknown enzyme (MAPKKK) which kick starts the ERK signaling pathway resulting in gene expression.
